Curated chemical-gene interactions, Comparative Toxicogenomics Database
Organism: Homo sapiens

Interactions in context:
- Triclosan promotes the reaction [the compound binds to RYR1 protein] (PMID 18795164)

Effects on cell and tissue processes:
- the compound affects the reaction [Caffeine affects apoptotic process], in Prostate, Cell Line, Tumor (PMID 10797495)
- the compound inhibits the reaction [Adenosine Triphosphate results in increased calcium-mediated signaling], in U937 Cells (PMID 9511736)
- [the compound inhibits the reaction [Adenosine Triphosphate results in increased calcium-mediated signaling]] which results in decreased abundance of Calcium, in U937 Cells (PMID 9511736)
- the compound inhibits the reaction [Caffeine results in increased calcium-mediated signaling], in Prostate, Cell Line, Tumor (PMID 10797495)
- the compound inhibits the reaction [Caffeine results in increased cell cycle], in HeLa Cells (PMID 11754638)
- the compound inhibits the reaction [Caffeine results in increased cell cycle], in Breast, Cell Line, Tumor (PMID 11754638)
- the compound inhibits the reaction [Caffeine results in increased cell cycle], in Ovary, Cell Line, Tumor (PMID 11754638)
- the compound affects the reaction [Caffeine affects cellular calcium ion homeostasis], in U937 Cells (PMID 34453993)
- the compound affects the reaction [[sodium arsenite results in increased abundance of arsenite] which affects cellular calcium ion homeostasis], in HeLa Cells (PMID 34453993)
- the compound affects the reaction [[sodium arsenite results in increased abundance of arsenite] which affects cellular calcium ion homeostasis], in U937 Cells (PMID 34453993)
- the compound inhibits the reaction [Adenosine Triphosphate affects cellular calcium ion homeostasis], in U937 Cells (PMID 34453993)
- the compound inhibits the reaction [[arsenite affects cellular calcium ion homeostasis] which results in increased abundance of Calcium], in U937 Cells, Cytosol (PMID 35964836)
- the compound inhibits the reaction [[arsenite affects cellular calcium ion homeostasis] which results in increased abundance of Calcium], in U937 Cells, Mitochondria (PMID 35964836)
- the compound inhibits the reaction [[[arsenite co-treated with Caffeine] affects cellular calcium ion homeostasis] which results in increased abundance of Calcium], in U937 Cells, Cytosol (PMID 35964836)
- the compound inhibits the reaction [[[arsenite co-treated with Caffeine] affects cellular calcium ion homeostasis] which results in increased abundance of Calcium], in U937 Cells, Mitochondria (PMID 35964836)
- the compound inhibits the reaction [[arsenite co-treated with Caffeine] results in increased DNA catabolic process, endonucleolytic], in U937 Cells, Cell Nucleus (PMID 35964836)
- the compound inhibits the reaction [arsenite results in increased DNA catabolic process, endonucleolytic], in U937 Cells, Cell Nucleus (PMID 35964836)
- the compound affects the reaction [Adenosine Triphosphate affects mitochondrial calcium ion homeostasis], in U937 Cells, Mitochondria (PMID 34453993)
- the compound affects the reaction [[sodium arsenite results in increased abundance of arsenite] which affects mitochondrial calcium ion homeostasis], in U937 Cells, Mitochondria (PMID 34453993)
- the compound inhibits the reaction [Adenosine Triphosphate promotes the reaction [tert-Butylhydroperoxide results in increased nucleic acid phosphodiester bond hydrolysis]], in U937 Cells (PMID 9511736)
- the compound inhibits the reaction [[arsenite affects reactive oxygen species metabolic process] which results in increased abundance of Reactive Oxygen Species], in U937 Cells, Mitochondria (PMID 35964836)
- the compound inhibits the reaction [[[arsenite co-treated with Caffeine] affects reactive oxygen species metabolic process] which results in increased abundance of Reactive Oxygen Species], in U937 Cells, Mitochondria (PMID 35964836)
- the compound inhibits the reaction [[[sodium arsenite results in increased abundance of arsenite] which affects reactive oxygen species metabolic process] which results in increased abundance of Reactive Oxygen Species], in U937 Cells, Intracellular Space (PMID 34453993)
- the compound inhibits the reaction [[[sodium arsenite results in increased abundance of arsenite] which affects reactive oxygen species metabolic process] which results in increased abundance of Reactive Oxygen Species], in U937 Cells, Mitochondria (PMID 34453993)

Compound: Ryanodine (MeSH D012433)
